Organism: Clostridium botulinum (strain Hall / ATCC 3502 / NCTC 13319 / Type A)

Member: Elongation factor P, gene efp (CBO1897), UniProt A5I321
  Location: Cytoplasm
  Function: Involved in peptide bond synthesis. Stimulates efficient translation and peptide-bond synthesis on native or reconstituted 70S ribosomes in vitro. Probably functions indirectly by altering the affinity of the ribosome for aminoacyl-tRNA, thus increasing their reactivity as acceptors for peptidyl transferase.
  Evidence for the pathway: by sequence model

Pathway: polypeptide chain elongation (protein biosynthesis) in Clostridium botulinum (strain Hall / ATCC 3502 / NCTC 13319 / Type A).
